methoxylated aromatic compound degradation I

Organisms with evidence: not recorded in this copy
Source: MetaCyc
The source copy stores no step order; order and directions below are inferred from shared metabolites.

Identifier: PWY-8306
Synonyms: bacterial methoxydotrophic metabolism
Pathway class: Aromatic Compound Degradation
Expected taxonomic range: Bacteria

Steps:
1. a methoxylated aromatic compound + a [Co(I) methoxylated-aromatic-compound-specific corrinoid protein] + H+ => a phenol + a [methyl-Co(III) methoxylated-aromatic-compound-specific corrinoid protein] (EC 2.1.1.382; RXN-22559)
   enzyme: methoxylated aromatic compound-corrinoid protein Co-methyltransferase, gene not recorded
2. a [Co(I) methoxylated-aromatic-compound-specific corrinoid protein] + a 5-methyltetrahydrofolate + H+ <=> a [methyl-Co(III) methoxylated-aromatic-compound-specific corrinoid protein] + a tetrahydrofolate (EC 2.1.1.385; RXN-22570)
   enzyme: [methyl-Co(III) methoxylated-aromatic- compound-specific corrinoid protein]--tetrahydrofolate methyltransferase, gene not recorded
